A biosynthetic gene cluster
Organism: Nocardiopsis sp. HB-J378 (NCBI taxon 310350)
Biosynthetic class: PKS, Type II aromatic (ketide length 10)
Locus: MT633092.1, positions 1-26000. Evidence linking the locus to the compound: Gene expression correlated with compound production [doi:10.1021/acs.orglett.2c02879]
Annotation: completeness complete, quality high, entry pending.

Genes, in cluster order
- QOP59266.1: hypothetical protein
- QOP59267.1: hypothetical protein
- QOP59268.1: FAD-binding monooxygenase. predicted role: biosynthetic, additional
- QOP59269.1: polyketide synthesis cyclase. predicted role: biosynthetic, additional
- QOP59270.1: beta-ketoacyl-ACP synthase. predicted role: biosynthetic; domain order PKS_KS(Iterative-KS)
- QOP59271.1: ketosynthase chain-length factor. predicted role: biosynthetic; domain order PKS_KS(Iterative-KS)
- QOP59272.1: acyl carrier protein. predicted role: biosynthetic, additional; domain order PP-binding
- QOP59273.1: keto-reductase. predicted role: biosynthetic, additional; domain order PKS_KR
- QOP59274.1: cyclase/dehydrase. predicted role: biosynthetic, additional; domain order Polyketide_cyc2 - Polyketide_cyc
- QOP59275.1: oxidoreductase. predicted role: biosynthetic, additional
- QOP59276.1: methylmalonyl-CoA carboxyltransferase alpha. predicted role: biosynthetic, additional
- QOP59277.1: 3-oxoacyl-ACP synthase. predicted role: biosynthetic; domains ksIII
- QOP59278.1: malonyl CoA-acyl carrier protein transacylase. predicted role: biosynthetic, additional; domain order PKS_AT
- QOP59279.1: MarR family transcriptional regulator. predicted role: regulatory
- QOP59280.1: SARP family transcriptional regulator. predicted role: regulatory
- QOP59281.1: FAD-binding oxygenase. predicted role: biosynthetic, additional
- QOP59282.1: NmrA-family oxidoreductase. predicted role: other
- QOP59283.1: halogenase. predicted role: biosynthetic, additional; domains Trp_halogenase
- QOP59284.1: transporter. predicted role: transport
- QOP59285.1: GntR family transcriptional regulator. predicted role: regulatory
- QOP59286.1: hypothetical protein
- QOP59287.1: hypothetical protein

References: doi:10.1021/acs.orglett.2c02879

This cluster makes Nocardiopsistin D, Nocardiopsistin E, nocardiopsistin F (MIBiG BGC0002863).

Compounds
- Nocardiopsistin D: C21H13BrO6, 439.9896 Da; class Aromatic polyketide; moieties Brominated compound; SMILES CC(C)C1=CC(=O)C2=C3C(=O)C4=CC=C(Br)C(O)=C4C(=O)C3=C(O)C=C2C1=O; bioactivity: anti-Gram-positive at 0.098 µg/mL, antiproliferative at 7.1 milimolar; structure evidence: NMR [doi:10.1021/acs.orglett.2c02879]; Mass spectrometry [doi:10.1021/acs.orglett.2c02879]
- Nocardiopsistin E: C22H16O6S, 408.0668 Da; class Aromatic polyketide; moieties Sulfur-containing compound; SMILES CSC1=C(C(C)C)C(=O)C2=CC(O)=C3C(=O)C4=C(O)C=CC=C4C(=O)C3=C2C1=O; bioactivity: anti-Gram-positive at 3.125 µg/mL; structure evidence: NMR [doi:10.1021/acs.orglett.2c02879]; Mass spectrometry [doi:10.1021/acs.orglett.2c02879]
- nocardiopsistin F: C26H21NO9S, 523.0937 Da; class Aromatic polyketide; moieties Sulfur-containing compound; SMILES CC(C)C1=C(SCC(NC(C)=O)C(O)=O)C(=O)C2=C3C(=O)C4=CC=CC(O)=C4C(=O)C3=C(O)C=C2C1=O; structure evidence: NMR [doi:10.1021/acs.orglett.2c02879]; Mass spectrometry [doi:10.1021/acs.orglett.2c02879]